vesicular inhibitory amino acid transporter (Vesicular inhibitory amino acid transporter, SLC32A1, UniProt Q9H598)

Organism: Homo sapiens

Function
Involved in the uptake of GABA and glycine into the synaptic vesicles

Transport
γ-Aminobutyric acid: Neuron => Brain, Cytoplasm (Diffusion); transporter in Neuron

Regulation
Guanine nucleotide-binding protein subunit beta-5 inhibits (-) vesicular inhibitory amino acid transporter